Curated chemical-gene interactions, Comparative Toxicogenomics Database
Organism: Oryctolagus cuniculus

Effects on cell and tissue processes:
- the compound inhibits the reaction [Dopamine results in increased vasodilation], in Cardiovascular System (PMID 2429081)

Compound: Sulpiride (MeSH D013469)
